# thiamine-triphosphatase
KEGG ortholog K05307
Symbol: THTPA
EC: 3.6.1.28

Reactions catalysed:
* Thiamin triphosphate + H2O <=> Thiamin diphosphate + Orthophosphate (R00618)

Pathways:
* Thiamine metabolism (map00730)
* Metabolic pathways (map01100)

Functional classification:
* Enzymes > 3. Hydrolases > 3.6  Acting on acid anhydrides > 3.6.1  In phosphorus-containing anhydrides > 3.6.1.28  thiamine-triphosphatase

Genes in model organisms:
* Homo sapiens (human): THTPA
* Mus musculus (house mouse): Thtpa
* Rattus norvegicus (rat): Thtpa
* Danio rerio (zebrafish): thtpa

Cross-references:
* GO: 0050333

References:
* Lakaye B et al. Molecular characterization of a specific thiamine triphosphatase widely expressed in mammalian tissues. J Biol Chem 277:13771-7 (2002) doi:10.1074/jbc.M111241200
